Reaction: H2O + Benzyloxycarbonyl-Ala-Ala-Nle-p-nitroanilide <-> Nle-p-nitroanilide + Benzyloxycarbonyl-Ala-Ala (SABIO-RK)
MetaNetX Reaction: MNXR132275

Bacillus subtilis: subtilisin (EC 3.4.21.62).
  H2O + Benzyloxycarbonyl-Ala-Ala-Nle-p-nitroanilide => Benzyloxycarbonyl-Ala-Ala + Nle-p-nitroanilide; rate law Michaelis-Menten; pH 8.5, 25 °C; Km(Benzyloxycarbonyl-Ala-Ala-Nle-p-nitroanilide) 2.62e-05 M, kcat 7.3 s^-1, kcat/Km(Benzyloxycarbonyl-Ala-Ala-Nle-p-nitroanilide) 2.78e+05 M^-1 s^-1